Curated chemical-gene interactions, Comparative Toxicogenomics Database
Organism: Rattus norvegicus

The compound results in increased activity of protein:
- Ctsd, Cyb5a, Por (PMID 23499697)
- Cryz (PMID 12566915)

The compound results in increased expression of protein:
- Il1b, Ptgs2, Tnf (PMID 28397014)
- Nos2 (PMID 12566915)

The compound results in increased expression of mRNA:
- Wnt1, Wnt5a (PMID 19931241)

The compound results in decreased activity of protein:
- Nqo1 (PMID 23499697)

The compound results in increased mutagenesis of:
- Piga (PMID 22923490)

The compound results in increased mutagenesis of gene:
- Piga (PMID 20202993)

The compound results in decreased expression of protein:
- Tp53 (PMID 20599846)

Interactions in context:
- [the compound results in increased mutagenesis of and results in decreased activity of PIGA protein] which affects the localization of CD59 protein (PMID 19965957)
- [the compound results in increased mutagenesis of PIGA gene] which results in decreased expression of CD59 protein (PMID 20202993)
- ethyl-3-(4'-geranyloxy-3'-methoxyphenyl)-2-propenoate inhibits the reaction [the compound results in increased activity of CRYZ protein] (PMID 12566915)
- geraniol inhibits the reaction [the compound results in increased activity of CTSD protein] (PMID 23499697)
- geraniol inhibits the reaction [the compound results in increased activity of CYB5A protein] (PMID 23499697)
- geraniol inhibits the reaction [the compound results in increased expression of IL1B protein] (PMID 28397014)
- ethyl-3-(4'-geranyloxy-3'-methoxyphenyl)-2-propenoate inhibits the reaction [the compound results in increased expression of NOS2 protein] (PMID 12566915)
- geraniol inhibits the reaction [the compound results in increased expression of NOS2 protein] (PMID 28397014)
- geraniol inhibits the reaction [the compound results in decreased activity of NQO1 protein] (PMID 23499697)
- the compound results in increased mutagenesis of and results in decreased activity of PIGA protein (PMID 19965957)
- geraniol inhibits the reaction [the compound results in increased activity of POR protein] (PMID 23499697)
- geraniol inhibits the reaction [the compound results in increased expression of PTGS2 protein] (PMID 28397014)
- the compound results in increased expression of and affects the localization of RELA protein (PMID 28397014)
- geraniol inhibits the reaction [the compound results in increased expression of and affects the localization of RELA protein] (PMID 28397014)
- geraniol inhibits the reaction [the compound results in increased expression of TNF protein] (PMID 28397014)

Effects on cell and tissue processes:
- [the compound results in increased positive regulation of phosphatase activity] which results in increased 5'-nucleotidase activity, in Tongue (PMID 23499697)
- geraniol inhibits the reaction [[the compound results in increased positive regulation of phosphatase activity] which results in increased 5'-nucleotidase activity], in Tongue (PMID 23499697)
- [the compound results in increased positive regulation of transferase activity] which results in increased D-glutamyltransferase activity, in Tongue (PMID 23499697)
- geraniol inhibits the reaction [[the compound results in increased positive regulation of transferase activity] which results in increased D-glutamyltransferase activity], in Tongue (PMID 23499697)
- the compound results in decreased eosinophil homeostasis, in Blood (PMID 28397014)
- geraniol inhibits the reaction [the compound results in decreased eosinophil homeostasis], in Blood (PMID 28397014)
- the compound results in decreased erythrocyte homeostasis, in Blood (PMID 28397014)
- geraniol inhibits the reaction [the compound results in decreased erythrocyte homeostasis], in Blood (PMID 28397014)
- [the compound results in increased negative regulation of transferase activity] which results in decreased glutathione transferase activity, in Tongue (PMID 23499697)
- [the compound results in increased negative regulation of transferase activity] which results in decreased glutathione transferase activity, in Liver (PMID 23499697)
- geraniol inhibits the reaction [[the compound results in increased negative regulation of transferase activity] which results in decreased glutathione transferase activity], in Tongue (PMID 23499697)
- geraniol inhibits the reaction [[the compound results in increased negative regulation of transferase activity] which results in decreased glutathione transferase activity], in Liver (PMID 23499697)
- the compound results in increased negative regulation of glucuronosyltransferase activity, in Liver (PMID 23499697)
- the compound results in increased negative regulation of glucuronosyltransferase activity, in Tongue (PMID 23499697)
- geraniol inhibits the reaction [the compound results in increased negative regulation of glucuronosyltransferase activity], in Liver (PMID 23499697)
- geraniol inhibits the reaction [the compound results in increased negative regulation of glucuronosyltransferase activity], in Tongue (PMID 23499697)
- the compound results in increased negative regulation of transferase activity, in Tongue (PMID 23499697)
- the compound results in increased negative regulation of transferase activity, in Liver (PMID 23499697)
- geraniol inhibits the reaction [the compound results in increased negative regulation of transferase activity], in Tongue (PMID 23499697)
- geraniol inhibits the reaction [the compound results in increased negative regulation of transferase activity], in Liver (PMID 23499697)
- the compound results in decreased neutrophil homeostasis, in Blood (PMID 28397014)
- geraniol inhibits the reaction [the compound results in decreased neutrophil homeostasis], in Blood (PMID 28397014)
- [the compound results in increased positive regulation of monooxygenase activity] which results in increased oxidoreductase activity, acting on paired donors, with incorporation or reduction of molecular oxygen, reduced flavin or flavoprotein as one donor, and incorporation of one atom of oxygen, in Liver (PMID 23499697)
- [the compound results in increased positive regulation of monooxygenase activity] which results in increased oxidoreductase activity, acting on paired donors, with incorporation or reduction of molecular oxygen, reduced flavin or flavoprotein as one donor, and incorporation of one atom of oxygen, in Tongue (PMID 23499697)
- geraniol inhibits the reaction [[the compound results in increased positive regulation of monooxygenase activity] which results in increased oxidoreductase activity, acting on paired donors, with incorporation or reduction of molecular oxygen, reduced flavin or flavoprotein as one donor, and incorporation of one atom of oxygen], in Liver (PMID 23499697)
- geraniol inhibits the reaction [[the compound results in increased positive regulation of monooxygenase activity] which results in increased oxidoreductase activity, acting on paired donors, with incorporation or reduction of molecular oxygen, reduced flavin or flavoprotein as one donor, and incorporation of one atom of oxygen], in Tongue (PMID 23499697)
- the compound results in increased positive regulation of mast cell chemotaxis, in Tongue (PMID 28397014)
- geraniol inhibits the reaction [the compound results in increased positive regulation of mast cell chemotaxis], in Tongue (PMID 28397014)
- the compound results in increased positive regulation of monooxygenase activity, in Liver (PMID 23499697)
- the compound results in increased positive regulation of monooxygenase activity, in Tongue (PMID 23499697)
- geraniol inhibits the reaction [the compound results in increased positive regulation of monooxygenase activity], in Liver (PMID 23499697)
- geraniol inhibits the reaction [the compound results in increased positive regulation of monooxygenase activity], in Tongue (PMID 23499697)
- the compound results in increased positive regulation of phosphatase activity, in Tongue (PMID 23499697)
- geraniol inhibits the reaction [the compound results in increased positive regulation of phosphatase activity], in Tongue (PMID 23499697)
- the compound results in increased positive regulation of protein import into nucleus, in Tongue (PMID 28397014)
- the compound results in increased positive regulation of protein import into nucleus, in Liver (PMID 23499697)
- [the compound results in increased positive regulation of protein import into nucleus] which affects the localization of NFE2L2 protein, in Liver (PMID 23499697)
- [the compound results in increased positive regulation of protein import into nucleus] which affects the localization of RELA protein, in Tongue (PMID 28397014)
- geraniol inhibits the reaction [the compound results in increased positive regulation of protein import into nucleus], in Tongue (PMID 28397014)
- geraniol inhibits the reaction [the compound results in increased positive regulation of protein import into nucleus], in Liver (PMID 23499697)
- geraniol inhibits the reaction [[the compound results in increased positive regulation of protein import into nucleus] which affects the localization of NFE2L2 protein], in Liver (PMID 23499697)
- geraniol inhibits the reaction [[the compound results in increased positive regulation of protein import into nucleus] which affects the localization of RELA protein], in Tongue (PMID 28397014)
- the compound results in increased positive regulation of transferase activity, in Tongue (PMID 23499697)
- geraniol inhibits the reaction [the compound results in increased positive regulation of transferase activity], in Tongue (PMID 23499697)

Compound: 4-Nitroquinoline-1-oxide (MeSH D015112)
